Relations of Homo sapiens ACOXL in Comparative Toxicogenomics Database, through Pathway Commons
Pathway Commons computed the links between genes from records about chemicals. Many just mean that two genes share a chemical or a treatment in the cited papers.

ACOXL has its expression controlled by NOG [PMID 27188386].
ACOXL is affected by Arsenic [PMID 25304211]; CGP 52608 [PMID 28238834]; aflatoxin B1 [PMID 27153756, 30157460]; benzo[a]pyrene [PMID 22316170, 27901495]; cyclosporin A [PMID 27989131]; dorsomorphin [PMID 27188386]; entinostat [PMID 26272509, 27188386]; methyl methanesulfonate [PMID 23649840, 26011545]; methylmercury chloride [PMID 28001369]; paracetamol [PMID 29067470, 33387578]; valproic acid [PMID 28001369].
ACOXL is in a complex with RORA.